EC 3.2.1.151: xyloglucan-specific endo-beta-1,4-glucanase (BRENDA) (part 4 of 5)
Reaction: xyloglucan + H2O = xyloglucan oligosaccharides

Arnal, G.; Stogios, P.J.; Asohan, J.; Skarina, T.; Savchenko, A.; Brumer, H. Structural enzymology reveals the molecular basis of substrate regiospecificity and processivity of an exemplar bacterial glycoside hydrolase family 74 endo-xyloglucanase (2018), Biochem. J., 475, 3963-3978 .
Organisms: Paenibacillus odorifer, Paenibacillus odorifer DSM 15391
Protein: A0A1R0YRH0, A0A1R0ZNW0 [Paenibacillus odorifer, Paenibacillus odorifer DSM 15391]
Natural substrates and products: endo-xyloglucanases from GH74 can hydrolyze the regular structure of XXXG-type XyGs at the anomeric center of the unbranched glucosyl (G) unit, although some cleave the backbone at more sterically encumbered positions, e.g. between two X units [Paenibacillus odorifer, Paenibacillus odorifer DSM 15391]; xyloglucan + H2O -> xyloglucan oligosaccharides [Paenibacillus odorifer, Paenibacillus odorifer DSM 15391]
Substrates and products: residue Gly476 is uniquely responsible for the promiscuous xyloglucan backbone-cleaving activity of the GH74 module PoGH74cat [Paenibacillus odorifer, Paenibacillus odorifer DSM 15391]; enzymatic assays are performed on AZCL-xyloglucan, release of soluble dye fragments from cross-linked AZCL-XyG is measured. Enzyme PoGH74 shows essentially exclusive specificity for xyloglucan (XyG), which is typical for all GH74 members [Paenibacillus odorifer, Paenibacillus odorifer DSM 15391]; xyloglucan + H2O -> ? (the GH74 module (PoGH74cat) reveals a highly specific, processive endo-xyloglucanase activity that can hydrolyze the polysaccharide backbone at both branched and unbranched positions) [Paenibacillus odorifer, Paenibacillus odorifer DSM 15391]; xyloglucan + H2O -> xyloglucan oligosaccharides (xyloglucan from tamarind seeds, structural analysis of xyloglucan binding structure with PoGH74cat, and structural basis of the bond cleavage pattern of PoGH74cat, overview) [Paenibacillus odorifer, Paenibacillus odorifer DSM 15391]
KM: Michaelis-Menten kinetics [Paenibacillus odorifer]; Michaelis-Menten kinetics, Km values for wild-type and mutant enzymes are 0.04-0.23 mg/ml [Paenibacillus odorifer]
kcat: 25.3 s-1 for xyloglucan (xyloglucan from tamarind seed, pH 7.0, 37°C, recombinant mutant PoGH74catG476Y) [Paenibacillus odorifer]; 39.8 s-1 for xyloglucan (xyloglucan from tamarind seed, pH 7.0, 37°C, recombinant wild-type enzyme PoGH74) [Paenibacillus odorifer]; 43.8 s-1 for xyloglucan (xyloglucan from tamarind seed, pH 7.0, 37°C, recombinant mutant PoGH74catW406A) [Paenibacillus odorifer]; 47.5 s-1 for xyloglucan (xyloglucan from tamarind seed, pH 7.0, 37°C, recombinant mutant PoGH74catY372A) [Paenibacillus odorifer]; 58.3 s-1 for xyloglucan (xyloglucan from tamarind seed, pH 7.0, 37°C, recombinant mutant PoGH74catW348A) [Paenibacillus odorifer]; 214.7 s-1 for xyloglucan (xyloglucan from tamarind seed, pH 7.0, 37°C, recombinant mutant PoGH74catW347A) [Paenibacillus odorifer]
Function: evolution (Paenibacillus odorifer produces a single multimodular enzyme containing a glycoside hydrolase (GH) family 74 module (AIQ73809). Endo-xyloglucanases, which catalyze the cleavage of the xyloglucans (XyGs) backbone (EC 3.2.1.151), are currently found in glycoside hydrolase (GH) families GH5, GH9, GH12, GH16, GH44, and GH74 (in CAZy classification). Of these, family GH74 is distinguished by fewer sequence members, an essentially singular specificity for xyloglucans, and a characteristic tertiary structure comprised of two 7-bladed beta-propeller domains that form a large interfacial cleft to accommodate the bulky polysaccharide) [Paenibacillus odorifer]; evolution (the endo-xyloglucanase belongs to the bacterial glycoside hydrolase family 74, GH74. Endo-xyloglucanases, which catalyze the cleavage of the XyGs backbone (EC 3.2.1.151), are currently found in glycoside hydrolase (GH) families GH5, GH9, GH12, GH16, GH44, and GH74 in the carbohydrate-active enzymes (CAZy) classification. Of these, family GH74 is distinguished by fewer sequence members, an essentially singular specificity for XyGs, and a characteristic tertiary structure comprised of two 7-bladed beta-propeller domains that form a large interfacial cleft to accommodate the bulky polysaccharide. Structure-activity relationships among characterized GH74 members, including determinants of endo versus exo (EC 3.2.1.150) activity, have been reviewed) [Paenibacillus odorifer]; malfunction (replacement of catalytic Gly476 with Tyr, which is conserved in many GH74 members, results in exclusive hydrolysis of xyloglucan at unbranched glucose units. Likewise, systematic replacement of the hydrophobic platform residues constituting the positive subsites indicated their relative contributions to the processive mode of action. Specifically, W347 (+3 subsite) and W348 (+5 subsite) are essential for processivity, while W406 (+2 subsite) and Y372 (+6 subsite) are not strictly essential, but aid processivity) [Paenibacillus odorifer]; physiological function (endo-xyloglucanases from the GH74 family hydrolyze xyloglucans (XyGs). Enzymatic XyG hydrolysis increases cellulose digestibility, which underscores their structural importance in the plant cell wall. XyGs are also found as storage polysaccharides in some seeds, e.g. tamarind, and therefore represent important agricultural byproducts that have applications in the food, biomaterial and medical sectors. The endo-xyloglucanase can hydrolyze the regular structure of XXXG-type XyGs at the anomeric center of the unbranched glucosyl (G) unit, although some cleave the backbone at more sterically encumbered positions, e.g. between two X units) [Paenibacillus odorifer]
Variants: D70A (site-directed mutagenesis in the PoGH74cat module at the catalytic base) [Paenibacillus odorifer]; D70A (site-directed mutagenesis, mutation of the catalytic base, the mutant turnover rate is similar to wild-type) [Paenibacillus odorifer]; G476Y (site-directed mutagenesis in the PoGH74cat module at the -1 subsite) [Paenibacillus odorifer]; G476Y (site-directed mutagenesis, mutation of the -1 subsite, the mutant turnover rate is similar to wild-type) [Paenibacillus odorifer]; generation of PoGH74cat(DELTA642-651) and PoGH74cat(DELTA671-675) truncated mutants [Paenibacillus odorifer]; construction of truncated mutants, i.e. PoGH74cat(DELTA642-651) and PoGH74cat(DELTA671-675), the mutant turnover rate is similar to wild-type [Paenibacillus odorifer]; W347A (site-directed mutagenesis in the PoGH74cat module at the +3 subsite) [Paenibacillus odorifer]; W347A (site-directed mutagenesis, mutation of the +3 subsite, kcat value is increased by 5fold compared to wild-type) [Paenibacillus odorifer]; W348A (site-directed mutagenesis in the PoGH74cat module at the +5 subsite) [Paenibacillus odorifer]; W348A (site-directed mutagenesis, mutation of the +5 subsite, the mutant turnover rate is similar to wild-type) [Paenibacillus odorifer]; W406A (site-directed mutagenesis in the PoGH74cat module at the +2 subsite) [Paenibacillus odorifer]; W406A (site-directed mutagenesis, mutation of the +2 subsite, the mutant turnover rate is similar to wild-type) [Paenibacillus odorifer]; Y372A (site-directed mutagenesis in the PoGH74cat module at the +6 subsite) [Paenibacillus odorifer]; Y372A (site-directed mutagenesis, mutation of the +6 subsite, the mutant turnover rate is similar to wild-type) [Paenibacillus odorifer]
Subunits: mature PoGH74 is composed of an N-terminal GH74 catalytic module in-train with three modules of unknown function (X2 domain, PFAM03442, and a carbohydrate-binding module (CBM) family 3), modular architecture of the native Paenibacillus odorifer AIQ73809 gene product, and GH74 enzymes structure comparisons, overview [Paenibacillus odorifer]
pH optimum: 7 (assay at) [Paenibacillus odorifer]
Temperature optimum: 37 °C (assay at) [Paenibacillus odorifer]
Crystal structure: PoGH74cat as apoenzyme and as XLX complex, sitting drop vapour diffusion method, 0.0015 ml of 20 mg/ml protein with 10 mM xylose and 0.1 M glucose are mixed with 0.0015 ml of the reservoir solution 25% w/v PEG 8000, 100 mM Bis-Tris buffer, pH 6.9, 1 mM tris(2-carboxyethyl)phosphine, and 0.2 M sodium acetate, crystals of PoGH74cat in complex with XLX are grown by cocrystallization using 500 nl of 10 mg/ml protein plus 5 mM of a xyloglucan oligosaccharide mixture (XXXG, XLXG, XXLG, and XLLG) mixed with 500 nl of the reservoir solution 20% w/v PEG3350 and 0.2 M sodium potassium tartrate. Crystals of the PoGH74catD70A mutant in complex with XXLG and XGXXLG are obtained by cocrystallization of 500 nl of 10 mg/ml protein with a complex XyGO mixture mixed with 500 nl reservoir solution 25% w/v PEG3350, 0.2 M magnesium chloride, and 100 mM Tris buffer, pH 8.5, 22°C, X-ray diffraction structure determination and analysis at 1.50-2.10 A resolution, molecular replacement and modeling [Paenibacillus odorifer]
Cloning: DNA and amino acid sequence determination and analysis, sequence comparisons, recombinant expression of N-terminally His6-tagged wild-type and mutant catalytic domains in Escherichia coli strain BL21(DE3) [Paenibacillus odorifer]; recombinant expression of His-tagged wild-type and mutant catalytic PoGH74cat enzyme modules in Escherichia coli strain BL21(DE3) [Paenibacillus odorifer]
Purification: recombinant His-tagged wild-type and mutant catalytic PoGH74cat enzyme modules from Escherichia coli strain BL21(DE3) by nickel affinity chromatography, ultrafiltration, dialysis, and gel filtration [Paenibacillus odorifer]; recombinant N-terminally His6-tagged wild-type and mutant catalytic domains from Escherichia coli strain BL21(DE3) by nickel affinity chromatography, tag cleavage by TEV protease, ultrafiltration, and gel filtration [Paenibacillus odorifer]
Names used: bacterial glycoside hydrolase family 74 endo-xyloglucanase [Paenibacillus odorifer]; endo-xyloglucanase [Paenibacillus odorifer]; PODO_RS11130 (locus name) [Paenibacillus odorifer]; PoGH74 [Paenibacillus odorifer]

Kooij, P.W.; Pullens, J.W.; Boomsma, J.J.; Schiott, M. Ant mediated redistribution of a xyloglucanase enzyme in fungus gardens of Acromyrmex echinatior (2016), BMC Microbiol., 16, 81 .
Organisms: Acromyrmex echinatior
Substrates and products: barley beta-glucan + H2O -> ? (lower activity compared to xyloglucan); hydroxyethyl cellulose + H2O -> ? (very low activity); pachyman + H2O -> ? (lower activity compared to xyloglucan); xyloglucan + H2O -> ? (substrate specificity of fungal Xeg1 towards xyloglucan)
Function: evolution (the enzyme belongs to the glycosyl hydrolase family 12, GH12); physiological function (the fungal symbiont provides a single xyloglucanase (Xeg1) to its ant farmers by upregulating the expression of this protein in the inflated hyphal tips (gongylidia) that the ants ingest. Similar to other enzymes ingested this way, also Xeg1 is not digested but vectored to the fresh leaf-fragment pulp at the top of fungus gardens via ant fecal fluid. Xeg1 is 4-5 times more active in fecal fluid when ants ingest their normal fungal food, compared to a sucrose control diet, as expected when they cannot produce Xeg1 themselves. Ingestion of the enzyme by the ants for transfer to the fecal fluid is actively promoted by the fungal symbiont)
Source tissue: highly active enzyme Xeg1 in symbiotic ant fecal fluid. The enzyme is significantly more expressed in the gongylidia than in normal mycelium
Cloning: gene xeg1, quantitative expression analysis, recombinant expression in Saccharomyces cerevisiae strain INVSc1 using the galactose inducible GAL1 promoter, heterologous expression of gene xeg1 in yeast shows specificity towards xyloglucan
Names used: endo-beta-1,4-xyloglucanase; Xeg1; xyloglucanase

Attia, M.; Stepper, J.; Davies, G.J.; Brumer, H. Functional and structural characterization of a potent GH74 endo-xyloglucanase from the soil saprophyte Cellvibrio japonicus unravels the first step of xyloglucan degradation (2016), FEBS J., 283, 1701-1719 .
Organisms: Cellvibrio japonicus, Cellvibrio japonicus Ueda107
Protein: gly74A (B3PKK9) (i.e. Pseudomonas fluorescens subsp. cellulosa) [Cellvibrio japonicus, Cellvibrio japonicus Ueda107]
Natural substrates and products: barley-beta-glucan + H2O -> ? (approximately 50fold lower specific activity for the natural mixed-linkage (1->3)/(1->4)-beta-glucan from barley compared to xyloglucan) [Cellvibrio japonicus, Cellvibrio japonicus Ueda107]; xyloglucan + H2O -> xyloglucooligosaccharides (the endo-xyloglucanase cleaves beta(1->4)-D-glucosidic linkages in the XyG backbone, high specific activity, strong preference for xyloglucan as a natural substrate) [Cellvibrio japonicus, Cellvibrio japonicus Ueda107]
Substrates and products: carboxymethyl cellulose + H2O -> ? (enzyme CjGH74 shows approximately 165fold lower specific activity for the artificial polysaccharide derivative hydroxyethyl cellulose compared to xyloglucan) [Cellvibrio japonicus, Cellvibrio japonicus Ueda107]; hydroxyethyl cellulose + H2O -> ? (enzyme CjGH74 shows approximately 24fold lower specific activity for the artificial polysaccharide derivative hydroxyethyl cellulose compared to xyloglucan) [Cellvibrio japonicus, Cellvibrio japonicus Ueda107]; substrate specificity, overview. The enzyme shows no endo-mannanase activity on guar galactomannan and konjac glucomannan, no endoxylanase activity on beechwood xylan and wheat flour arabinoxylan, and no endo-xanthanase on xanthan gum. The recombinant catalytic module indeed demonstrates a strong preference for XyG as a natural substrate. But CjGH74 is unable to release the chromophoric aglycones 2-chloro-4-nitrophenol (CNP) and resorufin from the artificial substrates, XXXG-beta-CNP and XXXG-beta-resorufin. No hydrolysis of the shorter chromogenic substrates CNP-beta-D-cellobioside (GG-beta-CNP) and CNP-beta-D-cellotrioside (GGG-beta-CNP). CjGH74 has an approximately 250 and 970fold higher specificity for xyloglucan compared to the artificial derivative hydroxyethyl cellulose and the mixed-linkage barley-beta-glucan, respectively [Cellvibrio japonicus, Cellvibrio japonicus Ueda107]; tamarind seed xyloglucan + H2O -> xyloglucooligosaccharides (enzyme CjGH74 acting on tamarind XyG reveals that the catalytic module hydrolyzes the polysaccharide at unbranched backbone glucosyl residues to generate the oligosaccharides XXXG, XLXG, XXLG and XLLG, which differ in their degree of side-chain galactosylation. This is the most common cleavage pattern observed for GH74 endo-xyloglucanases) [Cellvibrio japonicus]; xyloglucan + H2O -> xyloglucooligosaccharides (the endo-xyloglucanase cleaves beta(1->4)-D-glucosidic linkages in the XyG backbone, high specific activity) [Cellvibrio japonicus]
KM: Michaelis-Menten kinetics, Km for xyloglucan is 0.008 mg/ml, Vmax is 0.0531 mmol/min/mg, and for hydroxyethyl cellulose Km is 1.2 mg/ml [Cellvibrio japonicus]
kcat: 4.6 s-1 for hydroxyethyl cellulose (pH 6.5, 50°C, recombinant enzyme) [Cellvibrio japonicus]; 77.6 s-1 for xyloglucan (pH 6.5, 50°C, recombinant enzyme) [Cellvibrio japonicus]
Function: evolution (the enzyme belongs to the glycosyl hydrolase family 74, GH74. The CJA_2477 gene product comprises an N-terminal glycoside hydrolase family 74 (GH74) endo-xyloglucanase module in train with two carbohydrate-binding modules (CBMs) from families 10 and 2 (CBM10 and CBM2)) [Cellvibrio japonicus]; metabolism (the enzyme from the saprophytic Gram-negative bacterium catalyzes the first step of xyloglucan degradation. The GH74 catalytic domain generates Glc4-based xyloglucooligosaccharide (XyGO) substrates for downstream enzymes through an endo-dissociative mode of action) [Cellvibrio japonicus]; the substrate binding site of CjGH74 lies in an open cleft at the intersection of the N- and C-terminal domains. The catalytic residues, Asp70 (catalytic base) and Asp483 (catalytic acid), are located on opposite sides in the middle of this cleft. Three-dimensional structure of enzyme CjGH74 in complex with xyloglucooligosaccharides, overview [Cellvibrio japonicus]
Variants: D483A (site-directed mutagenesis, a catalytic acid mutant, the mutation causes loss of the enzymatic activity by more than 10 000fold compared to the wild-type enzyme) [Cellvibrio japonicus]; D70A (site-directed mutagenesis, the mutation causes loss of the enzymatic activity by more than 10 000fold compared to the wild-type enzyme) [Cellvibrio japonicus]; the full-length CJA_2477 gene product is composed of a signal peptide, a GH74 catalytic domain and two carbohydrate binding modules: CBM10 and CBM2. The GH74, CBM10 and CBM2 modules are connected by serine rich linkers. Construction of truncated enzyme forms and isolated domains and recombinant expression as His- and GFP-tagged proteins in Escherichia coli [Cellvibrio japonicus]
Subunits: x * 80811, catalytic module, sequence calculation, x * 80812, catalytic module, mass spectrometry [Cellvibrio japonicus]; modular architecture of the native enzyme: the full-length gene product is composed of a signal peptide, a GH74 catalytic domain and two carbohydrate binding modules: CBM10 and CBM2. The GH74, CBM10 and CBM2 modules are connected by serine rich linkers. Calculated molecular masses of the recombinant domains CjGH74-CBM10-CBM2, CjGH74-CBM10, CjGH74, CjCBM10-sfGFP, sfGFP-CjCBM2 and sfGFP are 105.9, 91.2, 80.8, 35.6, 40.7, and 27.8 kDa, respectively. The enzyme structure consists of two seven-bladed beta-propeller domains. Structure comparisons [Cellvibrio japonicus]
pH optimum: 6 [Cellvibrio japonicus]
pH range: 3.5-8 (activity range, profile overview) [Cellvibrio japonicus]
Temperature optimum: 65-70 °C [Cellvibrio japonicus]
Temperature range: 30-90 °C (activity range, profile overview) [Cellvibrio japonicus]
Crystal structure: apo-CjGH74 comprising residues Pro35 to Ala765 and CjGH74 in complex with Glc4-based xyloglucooligosaccharides, as well as mutant enzymes D70A and D483A, vapour diffusion sitting drop method, from 0.1 M sodium acetate, pH 5.0, and 0.6 M sodium formate, 8% w/v PGA-LM with microseeding, combination of equal volumes of 5 mg/ml protein solution and mother liquor, 19°C, X-ray diffraction structure determination and analysis at 1.71-2.28 A resolution [Cellvibrio japonicus]
Cloning: locus CJA_2477 or gene gly74A, DNA and amino acid sequence determination and analysis, recombinant expression of His-tagged enzyme, with a fusion of sfGFP to the C-terminus of carbohydrate binding module CBM10, and enzyme mutants in Escherichia coli strain Rosetta DE3 [Cellvibrio japonicus]
Purification: recombinant His-tagged wild-type enzyme, with a fusion of sfGFP to the C-terminus of carbohydrate binding module CBM10, and enzyme mutants from Escherichia coli strain Rosetta DE3 by nickel affinity chromatography [Cellvibrio japonicus]
Names used: CJA_2477 (locus name) [Cellvibrio japonicus]; CjGH74 [Cellvibrio japonicus]; endo-1,4-beta-glucanase/xyloglucanase (UniProt) [Cellvibrio japonicus]; GH74 endo-xyloglucanase [Cellvibrio japonicus]; Gly74A [Cellvibrio japonicus]

Han, Y.; Ban, Q.; Hou, Y.; Meng, K.; Suo, J.; Rao, J. Isolation and characterization of two persimmon xyloglucan endotransglycosylase/hydrolase (XTH) genes that have divergent functions in cell wall modification and fruit postharvest softening (2016), Front. Plant Sci., 7, 624 .
Organisms: Diospyros kaki
Protein: XTH7 (A0A067XR63), XTH6 (A0A067XRK9) (XTH7 (A0A067XR63): cv. Fupingjianshi, i.e. Diospyros chinensis; XTH6 (A0A067XRK9): cv. Fupingjianshi, i.e. Diospyros chinensis)
Natural substrates and products: xyloglucan + H2O -> ?
Function: evolution (evolutionary relationship of persimmon DkXTH6 and DkXTH7 genes among other plant species and phylogenetic tree, overview. DkXTH6 and DkXTH7 possess several functional domains typical in plant XTHs, including the conserved amino acids (DEIDFEFLG) as a putative active site and together with a potential N-linked glycosylation (N-X-S/T) site); physiological function (XTH, an important enzyme involved in xyloglucan metabolism, can function as a xyloglucan endotransglycosylase (XET, EC 2.4.1.207) and/or a xyloglucan endohydrolase (XEH, EC 3.2.1.151), with the former transferring one xyloglucan molecule fragment to another and the latter responsible for hydrolysis of one xyloglucan molecule. DkXTH7 is likely to be involved in cell wall assembly, special roles of isozyme XTH6 and XTH7 in persimmon fruit softening, overvie. The XTH gene family members each play a certain role in plant growth, fruit ripening, and fruit softening. During persimmon fruit postharvest softening,expression of isozymes DkXTH6 and DkXTH7 follows two opposing patterns); physiological function (XTH, an important enzyme involved in xyloglucan metabolism, can function as a xyloglucan endotransglycosylase (XET, EC 2.4.1.207) and/or a xyloglucan endohydrolase (XEH, EC 3.2.1.151), with the former transferring one xyloglucan molecule fragment to another and the latter responsible for hydrolysis of one xyloglucan molecule. Enzyme DkXTH6 might take part in cell wall restructuring, special roles of isozyme XTH6 and XTH7 in persimmon fruit softening, overview. The XTH gene family members each play a certain role in plant growth, fruit ripening, and fruit softening. During persimmon fruit postharvest softening,expression of isozymes DkXTH6 and DkXTH7 follows two opposing patterns)
Expression: up-regulated (induced by propylene and abscisic acid)
Localisation: cell wall; extracellular; the enzyme contains a signal peptide
Source tissue: flower; flower (low expression level); fruit (low expression level in young fruits, very low expression level in ripe fruits); fruit (lower expression level in young fruits, moderate to high expression level in ripe fruits); leaf (high expression level in young leaves, very high in older leaves); leaf (very high expression level in young leaves, low in older leaves); stem; stem (lower expression level)
Post-translational modification: glycoprotein (the enzyme contains a potential N-linked glycosylation (N-X-S/T) site)
Subunits: x * 30830, sequence calculation; x * 33760, sequence calculation
pH optimum: 5.5 (recombinant enzyme); 6 (recombinant enzyme)
pH range: 2-8 (recombinant enzyme, activity range, profile overview); 3-8 (recombinant enzyme, activity range, profile overview)
pI: 5.48 (sequence calculation); 6.32 (sequence calculation)
Cloning: gene XTH6, DNA and amino acid sequence determination and analysis, sequence comparisons and phylogenetic tree, quantitative real-time PCR expession analysis, recombinant expression of GFP-tagged isozyme in onion epidermal cells. Recombinant expression of DkXTH6 without the signal peptide in Escherichia coli strain BL21; gene XTH7, DNA and amino acid sequence determination and analysis, sequence comparisons and phylogenetic tree, quantitative real-time PCR expession analysis, recombinant expression of GFP-tagged isozyme in onion epidermal cells, recombinant expression of DkXTH7 without the signal peptide in Escherichia coli strain BL21
Names used: DkXTH6; DkXTH7; cf. EC 2.4.1.207; XEH; XTH6; XTH7; xyloglucan endohydrolase; xyloglucan endotransglycosylase/hydrolase

Xian, L.; Wang, F.; Yin, X.; Feng, J.X. Identification and characterization of an acidic and acid-stable endoxyloglucanase from Penicillium oxalicum (2016), Int. J. Biol. Macromol., 86, 512-518 .
Organisms: Penicillium oxalicum, Penicillium oxalicum HP7-1
Protein: A0A0A7RRF2 [Penicillium oxalicum, Penicillium oxalicum HP7-1]
Substrates and products: substrate specificity, the enzyme is highly specific for tamarind xyloglucan, it shows no activity against lichenan, methylcellulose, carboxymethyl cellulose, Avicel, xylan from beechwood, xylan from birch wood, barley glucan, laminarin, and galactan as substrates [Penicillium oxalicum, Penicillium oxalicum HP7-1]; tamarind seed xyloglucan + H2O -> xyloglucooligosaccharides (the enzyme specifically hydrolyzes tamarind xyloglucan in endo-acting mode) [Penicillium oxalicum, Penicillium oxalicum HP7-1]
Activators (+): no effect on enzyme activity by 1-5 mM EDTA [Penicillium oxalicum]
Inhibitors (-): Ca2+ (slight inhibition at 1-5 mM) [Penicillium oxalicum]; Co2+ (slight inhibition at 1-5 mM) [Penicillium oxalicum]; Cr2+ (slight inhibition at 1-5 mM) [Penicillium oxalicum]; Cu2+ (65% inhibition at 5 mM) [Penicillium oxalicum]; Fe2+ (slight inhibition at 1-5 mM) [Penicillium oxalicum]; Fe3+ (slight inhibition at 1-5 mM) [Penicillium oxalicum]; K+ (slight inhibition at 1-5 mM) [Penicillium oxalicum]; Li+ (slight inhibition at 1-5 mM) [Penicillium oxalicum]; Mg2+ (slight inhibition at 1-5 mM) [Penicillium oxalicum]; no effect on enzyme activity by 1-5 mM EDTA [Penicillium oxalicum]; Na+ (slight inhibition at 1-5 mM) [Penicillium oxalicum]; Ni2+ (slight inhibition at 1-5 mM) [Penicillium oxalicum]; Zn2+ (slight inhibition at 1-5 mM) [Penicillium oxalicum]
Specific activity: 172 µmol/min/mg (recombinant enzyme, substrate tamarind xyloglucan, pH 5.0, 60°C) [Penicillium oxalicum]
pH optimum: 4.5-5.5 [Penicillium oxalicum]
pH range: 3-8.5 (recombinant enzyme, activity range, profile overview. The enzyme shows over 90% of maximal activity at pH 3.5-7.0) [Penicillium oxalicum]
Temperature optimum: 55-60 °C [Penicillium oxalicum]
Temperature range: 30-70 °C (activity range, profile overview. The enzyme shows over 50% of maximal activity at 45-65°C) [Penicillium oxalicum]
pH stability: 3.5-7 (recombinant enzyme, 37°C, stable at) [Penicillium oxalicum]
Thermal stability: 40 °C (recombinant enzyme, pH 5.0, completely stable up to) [Penicillium oxalicum]; 45-50 °C (recombinant enzyme, pH 5.0, 40% activity remaining, inactivation at 50°C) [Penicillium oxalicum]
Cloning: gene PoxXEG12A, sequence comparisons, recombinant expression of His-tagged enzyme in Pichia pastoris strain GS115 under control of methanol-inducible AOX1 promoter [Penicillium oxalicum]
Purification: recombinant His-tagged enzyme from Pichia pastoris strain GS115 by nickel affinity chromatography [Penicillium oxalicum]
Names used: endoxyloglucanase [Penicillium oxalicum]; POXEG12A (gene name, UniProt) [Penicillium oxalicum]; PoxXEG12A [Penicillium oxalicum]; xyloglucanase [Penicillium oxalicum]

Shi, Y.; Zhu, X.; Miller, J.; Gregson, T.; Zheng, S.; Fry, S. Distinct catalytic capacities of two aluminium-repressed Arabidopsis thaliana xyloglucan endotransglucosylase/hydrolases, XTH15 and XTH31, heterologously produced in Pichia (2015), Phytochemistry, 112, 160-169 .
Organisms: Arabidopsis thaliana, no activity in Pichia pastoris
Protein: XTH31 (P93046), XTH15 (Q38911) [Arabidopsis thaliana]
Natural substrates and products: xyloglucan + H2O -> xyloglucooligosaccharides [Arabidopsis thaliana]
Substrates and products: enzyme XTH15, a classical group-I/II xyloglucan endotransglucosylase/hydrolase (XTH), has high xyloglucan endotransglucosylase (XET) and undetectable xyloglucan hydrolase (XEH) activity in vitro [Arabidopsis thaliana]; hydrolysis products formed from [rt-3H]xyloglucan by XTH31 are analysed by GPC [Arabidopsis thaliana]; tamarind xyloglucan + H2O -> tamarind xyloglucooligosaccharides (XTH31 cleaves the substrate from about 186 kDa to about 6 kDa (median sizes) within 40 h. The enzyme does not have a preferred cleavage site close to either terminus) [Arabidopsis thaliana]
KM: the XEH activity of XTH31 gives a hyperbola, and the Km for tamarind xyloglucan is about 1.6 mg/ml [Arabidopsis thaliana]
Function: physiological function (a role for enzyme XTH31 in acid growth. Isozymes XTH15 and XTH31 are both strongly expressed in young, rapidly growing organs, suggesting that they play roles in cell expansion. In vitro, XTH15 has very high transglucanase (endotransglucosylase, XET) but undetectable hydrolytic activity (glucanase, XEH). In contrast, XTH31 has very high XEH activity and only slight XET activity) [Arabidopsis thaliana]; physiological function (isozymes XTH15 and XTH31 are both strongly expressed in young, rapidly growing organs, suggesting that they play roles in cell expansion. In vitro, XTH15 has very high transglucanase (endotransglucosylase, XET) but undetectable hydrolytic activity (glucanase, XEH). In contrast, XTH31 has very high XEH activity and only slight XET activity) [Arabidopsis thaliana]
Source tissue: enzyme XTH15 is strongly expressed in young, rapidly growing organs, but particularly in 24-h imbibed seeds, the seedling hypocotyl and root, and early-stage flowers (especially in the carpels) [Arabidopsis thaliana]; enzyme XTH31 is strongly expressed in young, rapidly growing organs. XTH31 is more specialised, being expressed in fewer organs (24-h imbibed seeds, hypocotyl, root elongation zone, cotyledons and immature leaves), albeit at higher concentrations [Arabidopsis thaliana]
pH optimum: 4.5 [Arabidopsis thaliana]; 5.5 (assay at) [Arabidopsis thaliana]
pH range: 3.5-6.2 (25% of maximal activity at pH 3.5, maximal activity at pH 4.5, steady promotion of XTH31 XEH activity as the pH drops from pH 6.2 to pH 4.4) [Arabidopsis thaliana]
Temperature optimum: 20 °C (assay at) [Arabidopsis thaliana]
Cloning: gene XTH15, recombinant expression in Pichia pastoris strain X33, the enzyme is secreted [Arabidopsis thaliana]; gene XTH31, recombinant expression in Pichia pastoris strain X33, the enzyme is secreted [Arabidopsis thaliana]
Names used: see also EC 2.4.1.207 [Arabidopsis thaliana]; XEH [Arabidopsis thaliana]; XTH15 [Arabidopsis thaliana]; XTH31 [Arabidopsis thaliana]; xyloglucan endotransglucosylase/hydrolase [Arabidopsis thaliana]; xyloglucan hydrolase [Arabidopsis thaliana]

Olsen, S.; Popper, Z.; Krause, K. Two sides of the same coin xyloglucan endotransglucosylases/hydrolases in host infection by the parasitic plant Cuscuta (2016), Plant Signal. Behav., 11, e1145336 .
Organisms: Cuscuta reflexa, Solanum lycopersicum
Protein: XTH1 (Q40144) (i.e. Lycopersicon esculentum) [Solanum lycopersicum]
Natural substrates and products: xyloglucan + H2O -> ? [Cuscuta reflexa, Solanum lycopersicum]
Function: physiological function (the holoparasitic angiosperm Cuscuta develops haustoria that enable it to feed on other plants, e.g. tomato plants. Cell wall modifications seem to be required in order for the parasite to successfully infect a host, changes to xyloglucan through the activity of xyloglucan endotransglucosylases/hydrolases (XTHs) are essential. On the other hand, XTH expression is also detected in resistant tomato upon an attack by Cuscuta, which suggests that both host and parasite use these enzymes in their arms race. Cell wall-modifying activities of XTHs during parasitization , overview. XTHs might function to make the host's resources accessible to Cuscuta. One of the defense responses of Solanum lycopersicum is the increased expression of LeXTH1, a gene encoding an XTH. The function of LeXTH1 might be to promote the elongation of tomato epidermal cells that takes place at the site of contact with the parasite. Another possibility is that LeXTH1 is deployed to reinforce the tomato cell walls, presumably as a remedy against the cell wall loosening activity of Cuscuta XTHs at the interface. Increased levels of xyloglucan degradation occur in the haustorium of Cuscuta reflexa and in the infected Solanum lycopersicum host plant) [Solanum lycopersicum]; physiological function (the holoparasitic angiosperm Cuscuta develops haustoria that enable it to feed on other plants, e.g. tomato plants. Cell wall modifications seem to be required in order for the parasite to successfully infect a host, changes to xyloglucan through the activity of xyloglucan endotransglucosylases/hydrolases (XTHs) are essential. On the other hand, XTH expression is also detected in resistant tomato upon an attack by Cuscuta, which suggests that both host and parasite use these enzymes in their arms race. Cell wall-modifying activities of XTHs during parasitization, overview. XTHs might function to make the host's resources accessible to Cuscuta. At the onset of haustorium development, the swelling of the parasite stem facing the host plant is facilitated by Cuscuta XTHs that promote expansive cell growth through wall loosening. As the haustorium begins its host-invasive growth, XTHs secreted from the infection organ aid tissue penetration by loosening host cell walls. Upon reaching the vascular bundles of its host, the cell wall loosening activity of Cuscuta XTHs at the host-parasite interface enables parasite feeding through apoplastic sugar transfer and/or by promoting vascular tissue differentiation. To prevent exaggerated cell wall loosening under low turgor pressure, Cuscuta XTHs must also strengthen its own walls. When Cuscuta attempts to invade cultivated tomato by deploying wall loosening XTHs at the interface, the counteractive wall strengthening activity of host-encoded XTHs prevents the haustorium from entering the host plant. Model of the putative function of XTHs in the parasitization strategy of Cuscuta, increased levels of xyloglucan degradation occur in the haustorium of Cuscuta reflexa and in the infected Solanum lycopersicum host plant) [Cuscuta reflexa]
Localisation: cell wall [Cuscuta reflexa, Solanum lycopersicum]
Source tissue: haustorium [Cuscuta reflexa]; stem [Solanum lycopersicum]
Names used: LeXTH1 [Solanum lycopersicum]; XEH [Cuscuta reflexa, Solanum lycopersicum]; XTH [Cuscuta reflexa, Solanum lycopersicum]; xyloglucan endotransglucosylase/hydrolase [Cuscuta reflexa, Solanum lycopersicum]; xyloglucan hydrolase [Cuscuta reflexa, Solanum lycopersicum]